MNXR131947: maleimide hydrolase

Reaction: succinamic acid (MNXM21908) = succinimide (MNXM82892) + H2O (WATER)
Mass and charge balanced.
Compounds:
- succinamic acid (MNXM21908; chebi:50398), C4H7NO3, charge 0, SMILES NC(=O)CCC(=O)O
- succinimide (MNXM82892; chebi:9307), C4H5NO2, charge 0, SMILES O=C1CCC(=O)N1
- H2O (WATER; mnx:WATER), H2O, charge 0, SMILES [H]O[H]
EC numbers: 3.5.2.16 (maleimide hydrolase)

The same reaction in each source database:
- SABIO-RK 13325: H2O + Succinimide = Succinamate
